Pkn1 (MGI:MGI:108022)
GO-CAM causal activity model. Organism: Mus musculus.

Annotated activities:
- Pkn1 acts causally upstream of or within negative regulation of protein phosphorylation [mutant phenotype: PMID 23223530]
- Pkn1 acts causally upstream of or within negative regulation of protein kinase activity [mutant phenotype: PMID 23223530]
- Pkn1 acts causally upstream of or within regulation of germinal center formation [mutant phenotype: PMID 23223530]
- Pkn1 acts causally upstream of or within B cell apoptotic process [mutant phenotype: PMID 23223530]
- Pkn1 acts causally upstream of or within negative regulation of B cell proliferation [mutant phenotype: PMID 23223530]
- Pkn1 acts causally upstream of or within spleen development [mutant phenotype: PMID 23223530]
- Pkn1 acts causally upstream of or within regulation of immunoglobulin production [mutant phenotype: PMID 23223530]
- Pkn1 acts causally upstream of or within B cell homeostasis [mutant phenotype: PMID 23223530]
- Pkn1 acts causally upstream of or within hyperosmotic response [direct assay: PMID 12783890]
- Pkn1 acts causally upstream of or within renal system process [mutant phenotype: PMID 23223530]
- Pkn1 has protein binding; input Zfand6 [physical interaction: PMID 11054541]
- Pkn1 has protein kinase activity [mutant phenotype: PMID 12783890]
Other statements:
- Pkn1 (located in cytoplasm) [direct assay: PMID 12783890]
- Pkn1 (located in cytoplasmic vesicle) [direct assay: PMID 12783890]
- Pkn1 (part of protein-containing complex) [sequence orthology: PMID 23223530]